A mathematical model


Rules and equations
- d(HP)/dt = koff2 * HSAE - kon2 * HE * HP - Gp * HP
- koff1 = KD1 * kon1
- koff2 = KD2 * kon2
- d(LSA)/dt = kon1 * LSA * LE * (-1) + koff1 * LSAE
- d(LSAE)/dt = kon1 * LSA * LE - koff1 * LSAE - koff2 * LSAE + kon2 * LE * LP
- LE = Etot - LSAE
- d(LP)/dt = koff2 * LSAE - kon2 * LE * LP - Gp * LP
- d(MSA)/dt = kon1 * MSA * ME * (-1) + koff1 * MSAE
- d(MSAE)/dt = kon1 * MSA * ME - koff1 * MSAE - koff2 * MSAE + kon2 * ME * MP
- ME = Etot - MSAE
- d(MP)/dt = koff2 * MSAE - kon2 * ME * MP - Gp * MP
- d(HSA)/dt = kon1 * HSA * HE * (-1) + koff1 * HSAE
- d(HSAE)/dt = kon1 * HSA * HE - koff1 * HSAE - koff2 * HSAE + kon2 * HE * HP
- HE = Etot - HSAE

Parameters
HSAE = 0 mg/L; MP = 0 mg/L; MSAE = 0 mg/L; HSAtot = 343.42 mg/L; MSA mg/L; LSAtot = 8.183 mg/L; LP = 0 mg/L; LSA mg/L; Etot = 10 mg/L; KD2 = 250 mg/L; KD1 = 6.304 mg/L; LSAE = 0 mg/L
Gp = 0.03 1/hour; kon2 = 0.003 L/(mg*hour); HP = 0 mg/L; kon1 = 0.1827 L*mg^-1*hour^-1; MSAtot = 73.378 mg/L; HSA mg/L

Initial assignments
- LSA = LSAtot
- MSA = MSAtot
- HSA = HSAtot

This is Aspirin_0 (Physiome JSim model).



MODEL NUMBER 280 MODEL NAME: Aspirin SHORT DESCRIPTION: Salicylic acid (SA) clearance for three different dose ranges is modeled as an enzyme reaction. Model parameters are optimized and Monte-Carlo analysis is performed to robustly quantify parameter estimation, variance and covariance with other parameters in the presence of noisy data.. DETAILED DESCRIPTION:
This is an enzyme conversion model for salicylic acid clearance simultaneously fitting three independent data sets using shared parameters. The initial concentrations of salicylic acid range over almost two orders of magnitude.
kon1-> koff2-> Gp-> LSA+LE<-----> LSAE <-----> LE+LP-----> (Low Dose) <-koff1 <-kon2
kon1-> koff2-> Gp-> MSA+ME<-----> MSAE <-----> ME+MP-----> (Mid Dose) <-koff1 <-kon2
kon1-> koff2-> Gp-> HSA+HE<-----> HSAE <-----> HE+HP-----> (Hi Dose) <-koff1 <-kon2
koff1=KD1*kon1 koff2=KD2*kon1
where LSA, MSA, and HSA are Salicylic Acid concentrations, HE, ME, and HE are the free enzyme concentrations, LSAE, MSAE, and HSAE are salicylic acid-enzyme complex concentrations, and LP, MP, and HP are the product concentrations.
The parameters kon1, koff2, koff1, kon2, Gp, and the total amount of enzyme are the same for all three models.
KEY WORDS: aspirin, salicylic acid, enzyme, clearance, covariance, confidence limits, optimization, Data, Tutorial, Monte-Carlo, Monte, Carlo, montecarlo, MonteCarlo, Montecarlo, Monte Carlo, monte carlo, monte-carlo
REFERENCES:
IH Benedek, AS Joshi, HJ Pieniaszek, SY King and DM Kornhauser; Variability in the pharmacokinetics and pharmacodynamics of low dose aspirin in healthy male volunteers. J. Clin. Pharmacol 35: 1181-1186, 1995.
L Aarons, K Hopkins, M Rowland, S Brossel, and JF Thiercelin: Route of administration and sex differences in the pharmacokinetics of aspirin, administered as its lysine salt. Pharmaceutical Res 6: 660-666, 1989.
LF Prescott, M Balali-Mood, JA Critchley, AF Johnstone, AT Proudfoot; Diuresis or urinary alkalinisation for salicylate poisoning?. Br Med J, 285 1383-1384, 1982.
REVISION HISTORY: Written by Gary M Raymond Aug 2009 Revised by JBB 3dec2010 to have clearance for product P, add Eqs for P, so that system is open. Mass balance holds if Gp=0.
JSim SOFTWARE COPYRIGHT AND REQUEST FOR ACKNOWLEDGMENT OF USE:
JSim software was developed with support from NIH grants HL088516, and HL073598. Please cite these grants in any publication for which this software is used and send one reprint of published abstracts or articles to the address given below. Academic use is unrestricted. Software may be copied so long as this copyright notice is included.
Contact Information:
The National Simulation Resource, Director J. B. Bassingthwaighte, Department of Bioengineering, University of Washington, Seattle, WA 98195-5061